MNXR174722: monosaccharide-transporting ATPase

Reaction: H(+) [side 1] + N-acetyl-beta-D-galactosamine [side 1] + ADP [side 1] + phosphate [side 1] = N-acetyl-beta-D-galactosamine [side 2] + ATP [side 1] + H2O [side 1]
Mass and charge balanced. Transport between compartments.
Compounds:
- H(+) (MNXM1; mnx:PROTON), H, charge 1, SMILES [H+]
- N-acetyl-beta-D-galactosamine (MNXM2543; chebi:28497), C8H15NO6, charge 0, SMILES CC(=O)N[C@@H]1[C@@H](O)[C@@H](O)[C@@H](CO)O[C@H]1O
- ADP (MNXM40333; chebi:456216), C10H12N5O10P2, charge -3, SMILES NC1=NC=NC2=C1N=CN2[C@@H]1O[C@H](COP(=O)([O-])OP(=O)([O-])[O-])[C@@H](O)[C@H]1O
- phosphate (MNXM9; chebi:43474), HO4P, charge -2, SMILES [H]OP(=O)([O-])[O-]
- ATP (MNXM3; chebi:30616), C10H12N5O13P3, charge -4, SMILES NC1=NC=NC2=C1N=CN2[C@@H]1O[C@H](COP(=O)([O-])OP(=O)([O-])OP(=O)([O-])[O-])[C@@H](O)[C@H]1O
- H2O (WATER; mnx:WATER), H2O, charge 0, SMILES [H]O[H]
EC numbers: 3.6.3.17 (Transferred entry: 7.5.2.8)

The same reaction in each source database:
- ModelSEED rxn18400 (monosaccharide-transporting ATPase; 3.6.3.17-RXN.ce.metaexp.CPD-12557_CPD-12557; ATP phosphohydrolase (monosaccharide-importing)): H2O [inside] + ATP [inside] + N-Acetyl-beta-D-galactosamine [outside] = ADP [inside] + Phosphate [inside] + H+ [inside] + N-Acetyl-beta-D-galactosamine [inside]
